Heart contraction enabled by kcnma1b Drer
Organism: Danio rerio
Type: Gene Ontology causal activity model

Activities:
1. activity of kcnma1b [mutant phenotype: PMID 33629867]
   is causally upstream of or within heart contraction [mutant phenotype: PMID 33629867]

Gene products: kcnma1b